MNXR183167: UDP-sulfoquinovose:diacylglycerol alpha-D-sulfoquinovosyltransferase

Reaction: UDP (MNXM1102128) + H(+) (MNXM1) + SQDG (MNXM93939) = UDP-alpha-D-6-sulfoquinovose (MNXM3379) + 1,2-Diacyl-sn-glycerol (MNXM738572)
Mass and charge balanced.
Compounds:
- UDP (MNXM1102128; chebi:58223), C9H11N2O12P2, charge -3, SMILES O=C1C=CN([C@@H]2O[C@H](COP(=O)([O-])OP(=O)([O-])[O-])[C@@H](O)[C@H]2O)C(=O)N1
- H(+) (MNXM1; mnx:PROTON), H, charge 1, SMILES [H+]
- SQDG (MNXM93939; seedM:cpd14231), C11H15O12S*2, charge -1, SMILES [*]C(=O)OC[C@H](CO[C@H]1O[C@H](CS(=O)(=O)[O-])[C@@H](O)[C@H](O)[C@H]1O)OC([*])=O
- UDP-alpha-D-6-sulfoquinovose (MNXM3379; chebi:60009), C15H21N2O19P2S, charge -3, SMILES O=C1C=CN([C@@H]2O[C@H](COP(=O)([O-])OP(=O)([O-])O[C@H]3O[C@H](CS(=O)(=O)[O-])[C@@H](O)[C@H](O)[C@H]3O)[C@@H](O)[C@H]2O)C(=O)N1
- 1,2-Diacyl-sn-glycerol (MNXM738572; seedM:cpd19004), C5H6O5*2, charge 0, SMILES [*]C(=O)OCC(CO)OC([*])=O

The same reaction in each source database:
- ModelSEED rxn39776 (UDP-sulfoquinovose:diacylglycerol alpha-D-sulfoquinovosyltransferase): UDP-6-sulfoquinovose + 1,2-Diacyl-sn-glycerol = UDP + SQDG
